diferuloylputrescine
Rattus norvegicus, Comparative Toxicogenomics Database, MeSH C449540

Interactions in context:
- [3-(6-isobutyl-9-methoxy-1,4-dioxo-1,2,3,4,6,7,12,12a-octahydropyrazino(1',2'-1,6)pyrido(3,4-b)indol-3-yl)propionic acid tert-butyl ester results in decreased activity of ABCG2 protein] which results in decreased secretion of diferuloylputrescine metabolite (PMID 20089784)
